MNXR96574: Phosphatidate cytidylyltransferase (C18:1,C18:2)

Reaction: CTP + Phosphatidic acid (homo sapiens, C18:1, C18:2) = diphosphate + CDP diacylglycerol (homo sapiens, C18:1, C18:2)
Not balanced or not checked.

The same reaction in each source database:
- BiGG CDS_18_1_18_2 (Phosphatidate cytidylyltransferase (C18:1,C18:2)): Diphosphate + CDP diacylglycerol (homo sapiens, C18:1, C18:2) = CTP C9H12N3O14P3 + H+ + Phosphatidic acid (homo sapiens, C18:1, C18:2)
